OR1J1 (Homo sapiens): relations recorded in Comparative Toxicogenomics Database

OR1J1 is affected by butanal [PMID 26079696]; cadmium atom [PMID 24376830]; crocidolite asbestos [PMID 29523930].